Reaction: UDP-N-acetyl-D-glucosamine + G00015 <=> UDP + G00020
KEGG reaction R05987

## Equation
UDP-N-acetyl-D-glucosamine + G00015 <=> UDP + G00020

## Pathways
N-Glycan biosynthesis (map00510)
Various types of N-glycan biosynthesis (map00513)
Metabolic pathways (map01100)

## Modules
N-glycan biosynthesis, complex type (M00075)

## Enzymes
alpha-1,3-mannosyl-glycoprotein 4-beta-N-acetylglucosaminyltransferase (EC 2.4.1.145)

## Orthologs
alpha-1,3-mannosylglycoprotein beta-1,4-N-acetylglucosaminyltransferase A/B (MGAT4A_B, K00738): human MGAT4B, MGAT4A, MGAT4D

## Cross-references
RHEA: 16060
